ZRT3 (SGD:S000001658)
Organism: Saccharomyces cerevisiae S288C
Type: Gene Ontology causal activity model

Annotated activities:
- ZRT3 acts in zinc ion transport [mutant phenotype: PMID 10856230]
- ZRT3 acts in intracellular zinc ion homeostasis [mutant phenotype: PMID 10856230]
- ZRT3 has zinc ion binding [automatically integrated combinatorial: PMID 30358795]
- ZRT3 has zinc ion transmembrane transporter activity [mutant phenotype: PMID 10856230]
Other statements:
- ZRT3 (located in endoplasmic reticulum) [high throughput direct assay: PMID 26928762]
- ZRT3 (located in fungal-type vacuole membrane) [direct assay: PMID 10856230]